EC 2.7.8.41: cardiolipin synthase (CMP-forming)

Class: Transferases (EC 2.-.-.-) > Transferring phosphorus-containing groups (EC 2.7.-.-) > Transferases for other substituted phosphate groups (EC 2.7.8.-)
Reaction catalysed:
- a CDP-1,2-diacyl-sn-glycerol + a 1,2-diacyl-sn-glycero-3-phospho-(1'-sn-glycerol) = a cardiolipin + CMP + H(+)
Rhea reactions: a CDP-1,2-diacyl-sn-glycerol + a 1,2-diacyl-sn-glycero-3-phospho-(1'-sn-glycerol) = a cardiolipin + CMP + H(+) (RHEA:32931)
Comments:
- The eukaryotic enzyme is involved in the biosynthesis of the mitochondrial phospholipid cardiolipin.
Cofactors recorded on its proteins: Mn(2+) (3), a divalent metal cation (3), Mg(2+) (2)
Pathways recorded on its proteins:
- Lipid metabolism; phospholipid metabolism (3)

Swiss-Prot proteins (14 in 14 organisms):
- Arabidopsis thaliana (Mouse-ear cress): CLS (Q93YW7)
- Caenorhabditis elegans: crls-1 (O01916)
- Chlamydomonas reinhardtii (Chlamydomonas smithii): CHLRE_13g604700v5 (A0A2K3D1C8)
- Drosophila melanogaster (Fruit fly): CLS (Q8MZC4)
- Homo sapiens (Human): CRLS1 (Q9UJA2)
- Mus musculus (Mouse): Crls1 (Q80ZM8)
- Mycobacterium bovis (strain ATCC BAA-935 / AF2122/97): pgsA2 (P63754)
- Mycobacterium tuberculosis (strain ATCC 25618 / H37Rv): pgsA2 (P9WPG5)
- Mycobacterium tuberculosis (strain CDC 1551 / Oshkosh): pgsA-1 (P9WPG4)
- Oryza sativa subsp. japonica (Rice): Os03g0283600 (Q8H8U0)
- Rattus norvegicus (Rat): Crls1 (Q5U2V5)
- Saccharomyces cerevisiae (strain ATCC 204508 / S288c) (Baker's yeast): CRD1 (Q07560)
- Schizosaccharomyces pombe (strain 972 / ATCC 24843) (Fission yeast): crd1 (O13899)
- Streptomyces coelicolor (strain ATCC BAA-471 / A3(2) / M145): clsA (Q9KZP3)
